# glycine oxidase
EC 1.4.3.19
Class: Oxidoreductases > Acting on the CH-NH2 group of donors > With oxygen as acceptor
Systematic name: glycine:oxygen oxidoreductase (deaminating)

Reaction:
glycine + H2O + O2 = glyoxylate + NH3 + H2O2 (overall reaction)
(1a) glycine + O2 = 2-iminoacetate + H2O2
(1b) 2-iminoacetate + H2O = glyoxylate + NH3

Reactions in KEGG:
D-Alanine + H2O + Oxygen <=> Pyruvate + Ammonia + Hydrogen peroxide (R05861)
Sarcosine + H2O + Oxygen <=> Glyoxylate + Methylamine + Hydrogen peroxide (R05862)
N-Ethylglycine + H2O + Oxygen <=> Glyoxylate + Ethylamine + Hydrogen peroxide (R05863)
Glycine + H2O + Oxygen <=> Glyoxylate + Ammonia + Hydrogen peroxide (R00366)
Glycine + Oxygen <=> Iminoglycine + Hydrogen peroxide (R07463)
Iminoglycine + H2O <=> Glyoxylate + Ammonia (R10245)

Substrates:
glycine; H2O; O2; 2-iminoacetate

Products:
glyoxylate; NH3; H2O2; 2-iminoacetate

Pathways:
Thiamine metabolism (map00730)
Metabolic pathways (map01100)

Comment:
A flavoenzyme containing non-covalently bound FAD. The enzyme from Bacillus subtilis is active with glycine, sarcosine, N-ethylglycine, D-alanine, D-alpha-aminobutyrate, D-proline, D-pipecolate and N-methyl-D-alanine. It differs from EC 1.4.3.3, D-amino-acid oxidase, due to its activity on sarcosine and D-pipecolate. The intermediate 2-iminoacetate is used directly by EC 2.8.1.10, thiazole synthase.

Orthologs:
glycine oxidase (thiO, K03153)

History:
EC 1.4.3.19 created 2002, modified 2012

References:
Job V et al. Glycine oxidase from Bacillus subtilis. Characterization of a new flavoprotein. J Biol Chem 277:6985-93 (2002) PMID:11744710
Nishiya Y and Imanaka T. Purification and characterization of a novel glycine oxidase from Bacillus subtilis. FEBS Lett 438:263-6 (1998) PMID:9827558
